trichostatin A (part 19 of 20)
Homo sapiens, Comparative Toxicogenomics Database, MeSH C012589

- [NOG protein co-treated with trichostatin A co-treated with dorsomorphin co-treated with 4-(5-benzo(1,3)dioxol-5-yl-4-pyridin-2-yl-1H-imidazol-2-yl)benzamide] results in increased expression of TKTL1 mRNA (PMID 27188386)
- [NOG protein co-treated with trichostatin A co-treated with dorsomorphin co-treated with 4-(5-benzo(1,3)dioxol-5-yl-4-pyridin-2-yl-1H-imidazol-2-yl)benzamide] results in increased expression of TMC6 mRNA (PMID 27188386)
- [NOG protein co-treated with trichostatin A co-treated with dorsomorphin co-treated with 4-(5-benzo(1,3)dioxol-5-yl-4-pyridin-2-yl-1H-imidazol-2-yl)benzamide] results in increased expression of TMEM144 mRNA (PMID 27188386)
- [NOG protein co-treated with trichostatin A co-treated with dorsomorphin co-treated with 4-(5-benzo(1,3)dioxol-5-yl-4-pyridin-2-yl-1H-imidazol-2-yl)benzamide] results in increased expression of TMEM154 mRNA (PMID 27188386)
- [NOG protein co-treated with trichostatin A co-treated with dorsomorphin co-treated with 4-(5-benzo(1,3)dioxol-5-yl-4-pyridin-2-yl-1H-imidazol-2-yl)benzamide] results in increased expression of TMEM30B mRNA (PMID 27188386)
- [NOG protein co-treated with trichostatin A co-treated with dorsomorphin co-treated with 4-(5-benzo(1,3)dioxol-5-yl-4-pyridin-2-yl-1H-imidazol-2-yl)benzamide] results in increased expression of TMEM64 mRNA (PMID 27188386)
- [NOG protein co-treated with trichostatin A co-treated with dorsomorphin co-treated with 4-(5-benzo(1,3)dioxol-5-yl-4-pyridin-2-yl-1H-imidazol-2-yl)benzamide] results in increased expression of TMOD2 mRNA (PMID 27188386)
- [NOG protein co-treated with trichostatin A co-treated with dorsomorphin co-treated with 4-(5-benzo(1,3)dioxol-5-yl-4-pyridin-2-yl-1H-imidazol-2-yl)benzamide] results in increased expression of TNC mRNA (PMID 27188386)
- [NOG protein co-treated with trichostatin A co-treated with dorsomorphin co-treated with 4-(5-benzo(1,3)dioxol-5-yl-4-pyridin-2-yl-1H-imidazol-2-yl)benzamide] results in increased expression of TNFRSF11B mRNA (PMID 27188386)
- [NOG protein co-treated with trichostatin A co-treated with dorsomorphin co-treated with 4-(5-benzo(1,3)dioxol-5-yl-4-pyridin-2-yl-1H-imidazol-2-yl)benzamide] results in increased expression of TNFRSF12A mRNA (PMID 27188386)
- [NOG protein co-treated with trichostatin A co-treated with dorsomorphin co-treated with 4-(5-benzo(1,3)dioxol-5-yl-4-pyridin-2-yl-1H-imidazol-2-yl)benzamide] results in increased expression of TNFRSF21 mRNA (PMID 27188386)
- [NOG protein co-treated with trichostatin A co-treated with dorsomorphin co-treated with 4-(5-benzo(1,3)dioxol-5-yl-4-pyridin-2-yl-1H-imidazol-2-yl)benzamide] results in increased expression of TNIK mRNA (PMID 27188386)
- [NOG protein co-treated with trichostatin A co-treated with dorsomorphin co-treated with 4-(5-benzo(1,3)dioxol-5-yl-4-pyridin-2-yl-1H-imidazol-2-yl)benzamide] results in increased expression of TOX mRNA (PMID 27188386)
- [NOG protein co-treated with trichostatin A co-treated with dorsomorphin co-treated with 4-(5-benzo(1,3)dioxol-5-yl-4-pyridin-2-yl-1H-imidazol-2-yl)benzamide] results in increased expression of TPD52L1 mRNA (PMID 27188386)
- [NOG protein co-treated with trichostatin A co-treated with dorsomorphin co-treated with 4-(5-benzo(1,3)dioxol-5-yl-4-pyridin-2-yl-1H-imidazol-2-yl)benzamide] results in increased expression of TRAPPC10 mRNA (PMID 27188386)
- [NOG protein co-treated with trichostatin A co-treated with dorsomorphin co-treated with 4-(5-benzo(1,3)dioxol-5-yl-4-pyridin-2-yl-1H-imidazol-2-yl)benzamide] results in increased expression of TRIL mRNA (PMID 27188386)
- [NOG protein co-treated with trichostatin A co-treated with dorsomorphin co-treated with 4-(5-benzo(1,3)dioxol-5-yl-4-pyridin-2-yl-1H-imidazol-2-yl)benzamide] results in increased expression of TRIM14 mRNA (PMID 27188386)
- [NOG protein co-treated with trichostatin A co-treated with dorsomorphin co-treated with 4-(5-benzo(1,3)dioxol-5-yl-4-pyridin-2-yl-1H-imidazol-2-yl)benzamide] results in increased expression of TRIM25 mRNA (PMID 27188386)
- [NOG protein co-treated with trichostatin A co-treated with dorsomorphin co-treated with 4-(5-benzo(1,3)dioxol-5-yl-4-pyridin-2-yl-1H-imidazol-2-yl)benzamide] results in increased expression of TRIM38 mRNA (PMID 27188386)
- [NOG protein co-treated with trichostatin A co-treated with dorsomorphin co-treated with 4-(5-benzo(1,3)dioxol-5-yl-4-pyridin-2-yl-1H-imidazol-2-yl)benzamide] results in increased expression of TRIM6 mRNA (PMID 27188386)
- [NOG protein co-treated with trichostatin A co-treated with dorsomorphin co-treated with 4-(5-benzo(1,3)dioxol-5-yl-4-pyridin-2-yl-1H-imidazol-2-yl)benzamide] results in increased expression of TRIM9 mRNA (PMID 27188386)
- [NOG protein co-treated with trichostatin A co-treated with dorsomorphin co-treated with 4-(5-benzo(1,3)dioxol-5-yl-4-pyridin-2-yl-1H-imidazol-2-yl)benzamide] results in increased expression of TRMT9B mRNA (PMID 27188386)
- [NOG protein co-treated with trichostatin A co-treated with dorsomorphin co-treated with 4-(5-benzo(1,3)dioxol-5-yl-4-pyridin-2-yl-1H-imidazol-2-yl)benzamide] results in increased expression of TRNP1 mRNA (PMID 27188386)
- [NOG protein co-treated with trichostatin A co-treated with dorsomorphin co-treated with 4-(5-benzo(1,3)dioxol-5-yl-4-pyridin-2-yl-1H-imidazol-2-yl)benzamide] results in increased expression of TRPS1 mRNA (PMID 27188386)
- [NOG protein co-treated with trichostatin A co-treated with dorsomorphin co-treated with 4-(5-benzo(1,3)dioxol-5-yl-4-pyridin-2-yl-1H-imidazol-2-yl)benzamide] results in increased expression of TSC22D2 mRNA (PMID 27188386)
- [NOG protein co-treated with trichostatin A co-treated with dorsomorphin co-treated with 4-(5-benzo(1,3)dioxol-5-yl-4-pyridin-2-yl-1H-imidazol-2-yl)benzamide] results in increased expression of TSPO mRNA (PMID 27188386)
- [NOG protein co-treated with trichostatin A co-treated with dorsomorphin co-treated with 4-(5-benzo(1,3)dioxol-5-yl-4-pyridin-2-yl-1H-imidazol-2-yl)benzamide] results in increased expression of TTC3 mRNA (PMID 27188386)
- [NOG protein co-treated with trichostatin A co-treated with dorsomorphin co-treated with 4-(5-benzo(1,3)dioxol-5-yl-4-pyridin-2-yl-1H-imidazol-2-yl)benzamide] results in increased expression of TWIST1 mRNA (PMID 27188386)
- [NOG protein co-treated with trichostatin A co-treated with dorsomorphin co-treated with 4-(5-benzo(1,3)dioxol-5-yl-4-pyridin-2-yl-1H-imidazol-2-yl)benzamide] results in increased expression of UBE2B mRNA (PMID 27188386)
- [NOG protein co-treated with trichostatin A co-treated with dorsomorphin co-treated with 4-(5-benzo(1,3)dioxol-5-yl-4-pyridin-2-yl-1H-imidazol-2-yl)benzamide] results in increased expression of UBE2D3 mRNA (PMID 27188386)
- [NOG protein co-treated with trichostatin A co-treated with dorsomorphin co-treated with 4-(5-benzo(1,3)dioxol-5-yl-4-pyridin-2-yl-1H-imidazol-2-yl)benzamide] results in increased expression of UBL3 mRNA (PMID 27188386)
- [NOG protein co-treated with trichostatin A co-treated with dorsomorphin co-treated with 4-(5-benzo(1,3)dioxol-5-yl-4-pyridin-2-yl-1H-imidazol-2-yl)benzamide] results in increased expression of UCHL3 mRNA (PMID 27188386)
- [NOG protein co-treated with trichostatin A co-treated with dorsomorphin co-treated with 4-(5-benzo(1,3)dioxol-5-yl-4-pyridin-2-yl-1H-imidazol-2-yl)benzamide] results in increased expression of UGGT2 mRNA (PMID 27188386)
- [NOG protein co-treated with trichostatin A co-treated with dorsomorphin co-treated with 4-(5-benzo(1,3)dioxol-5-yl-4-pyridin-2-yl-1H-imidazol-2-yl)benzamide] results in increased expression of UGT8 mRNA (PMID 27188386)
- [NOG protein co-treated with trichostatin A co-treated with dorsomorphin co-treated with 4-(5-benzo(1,3)dioxol-5-yl-4-pyridin-2-yl-1H-imidazol-2-yl)benzamide] results in increased expression of UNC5C mRNA (PMID 27188386)
- [NOG protein co-treated with trichostatin A co-treated with dorsomorphin co-treated with 4-(5-benzo(1,3)dioxol-5-yl-4-pyridin-2-yl-1H-imidazol-2-yl)benzamide] results in increased expression of USP25 mRNA (PMID 27188386)
- [NOG protein co-treated with trichostatin A co-treated with dorsomorphin co-treated with 4-(5-benzo(1,3)dioxol-5-yl-4-pyridin-2-yl-1H-imidazol-2-yl)benzamide] results in increased expression of USP28 mRNA (PMID 27188386)
- [NOG protein co-treated with trichostatin A co-treated with dorsomorphin co-treated with 4-(5-benzo(1,3)dioxol-5-yl-4-pyridin-2-yl-1H-imidazol-2-yl)benzamide] results in increased expression of UTRN mRNA (PMID 27188386)
- [NOG protein co-treated with trichostatin A co-treated with dorsomorphin co-treated with 4-(5-benzo(1,3)dioxol-5-yl-4-pyridin-2-yl-1H-imidazol-2-yl)benzamide] results in increased expression of VAMP8 mRNA (PMID 27188386)
- [NOG protein co-treated with trichostatin A co-treated with dorsomorphin co-treated with 4-(5-benzo(1,3)dioxol-5-yl-4-pyridin-2-yl-1H-imidazol-2-yl)benzamide] results in increased expression of VASH2 mRNA (PMID 27188386)
- [NOG protein co-treated with trichostatin A co-treated with dorsomorphin co-treated with 4-(5-benzo(1,3)dioxol-5-yl-4-pyridin-2-yl-1H-imidazol-2-yl)benzamide] results in increased expression of VCAN mRNA (PMID 27188386)
- [NOG protein co-treated with trichostatin A co-treated with dorsomorphin co-treated with 4-(5-benzo(1,3)dioxol-5-yl-4-pyridin-2-yl-1H-imidazol-2-yl)benzamide] results in increased expression of VDAC1 mRNA (PMID 27188386)
- [NOG protein co-treated with trichostatin A co-treated with dorsomorphin co-treated with 4-(5-benzo(1,3)dioxol-5-yl-4-pyridin-2-yl-1H-imidazol-2-yl)benzamide] results in increased expression of VGLL1 mRNA (PMID 27188386)
- [NOG protein co-treated with trichostatin A co-treated with dorsomorphin co-treated with 4-(5-benzo(1,3)dioxol-5-yl-4-pyridin-2-yl-1H-imidazol-2-yl)benzamide] results in increased expression of VGLL3 mRNA (PMID 27188386)
- [NOG protein co-treated with trichostatin A co-treated with dorsomorphin co-treated with 4-(5-benzo(1,3)dioxol-5-yl-4-pyridin-2-yl-1H-imidazol-2-yl)benzamide] results in increased expression of VHRT mRNA (PMID 27188386)
- [NOG protein co-treated with trichostatin A co-treated with dorsomorphin co-treated with 4-(5-benzo(1,3)dioxol-5-yl-4-pyridin-2-yl-1H-imidazol-2-yl)benzamide] results in increased expression of WFDC2 mRNA (PMID 27188386)
- [NOG protein co-treated with trichostatin A co-treated with dorsomorphin co-treated with 4-(5-benzo(1,3)dioxol-5-yl-4-pyridin-2-yl-1H-imidazol-2-yl)benzamide] results in increased expression of WNT4 mRNA (PMID 27188386)
- [NOG protein co-treated with trichostatin A co-treated with dorsomorphin co-treated with 4-(5-benzo(1,3)dioxol-5-yl-4-pyridin-2-yl-1H-imidazol-2-yl)benzamide] results in increased expression of WNT5A mRNA (PMID 27188386)
- [NOG protein co-treated with trichostatin A co-treated with dorsomorphin co-treated with 4-(5-benzo(1,3)dioxol-5-yl-4-pyridin-2-yl-1H-imidazol-2-yl)benzamide] results in increased expression of WWC1 mRNA (PMID 27188386)
- [NOG protein co-treated with trichostatin A co-treated with dorsomorphin co-treated with 4-(5-benzo(1,3)dioxol-5-yl-4-pyridin-2-yl-1H-imidazol-2-yl)benzamide] results in increased expression of WWTR1 mRNA (PMID 27188386)
- [NOG protein co-treated with trichostatin A co-treated with dorsomorphin co-treated with 4-(5-benzo(1,3)dioxol-5-yl-4-pyridin-2-yl-1H-imidazol-2-yl)benzamide] results in increased expression of YAP1 mRNA (PMID 27188386)
- [NOG protein co-treated with trichostatin A co-treated with dorsomorphin co-treated with 4-(5-benzo(1,3)dioxol-5-yl-4-pyridin-2-yl-1H-imidazol-2-yl)benzamide] results in increased expression of ZC3HAV1L mRNA (PMID 27188386)
- [NOG protein co-treated with trichostatin A co-treated with dorsomorphin co-treated with 4-(5-benzo(1,3)dioxol-5-yl-4-pyridin-2-yl-1H-imidazol-2-yl)benzamide] results in increased expression of ZC3HAV1 mRNA (PMID 27188386)
- [NOG protein co-treated with trichostatin A co-treated with dorsomorphin co-treated with 4-(5-benzo(1,3)dioxol-5-yl-4-pyridin-2-yl-1H-imidazol-2-yl)benzamide] results in increased expression of ZCCHC17 mRNA (PMID 27188386)
- [NOG protein co-treated with trichostatin A co-treated with dorsomorphin co-treated with 4-(5-benzo(1,3)dioxol-5-yl-4-pyridin-2-yl-1H-imidazol-2-yl)benzamide] results in increased expression of ZCCHC24 mRNA (PMID 27188386)
- [NOG protein co-treated with trichostatin A co-treated with dorsomorphin co-treated with 4-(5-benzo(1,3)dioxol-5-yl-4-pyridin-2-yl-1H-imidazol-2-yl)benzamide] results in increased expression of ZCCHC7 mRNA (PMID 27188386)
- [NOG protein co-treated with trichostatin A co-treated with dorsomorphin co-treated with 4-(5-benzo(1,3)dioxol-5-yl-4-pyridin-2-yl-1H-imidazol-2-yl)benzamide] results in increased expression of ZFAS1 mRNA (PMID 27188386)
- [NOG protein co-treated with trichostatin A co-treated with dorsomorphin co-treated with 4-(5-benzo(1,3)dioxol-5-yl-4-pyridin-2-yl-1H-imidazol-2-yl)benzamide] results in increased expression of ZFHX3 mRNA (PMID 27188386)
- [NOG protein co-treated with trichostatin A co-treated with dorsomorphin co-treated with 4-(5-benzo(1,3)dioxol-5-yl-4-pyridin-2-yl-1H-imidazol-2-yl)benzamide] results in increased expression of ZFP36L2 mRNA (PMID 27188386)
- [NOG protein co-treated with trichostatin A co-treated with dorsomorphin co-treated with 4-(5-benzo(1,3)dioxol-5-yl-4-pyridin-2-yl-1H-imidazol-2-yl)benzamide] results in increased expression of ZFP42 mRNA (PMID 27188386)
- [NOG protein co-treated with trichostatin A co-treated with dorsomorphin co-treated with 4-(5-benzo(1,3)dioxol-5-yl-4-pyridin-2-yl-1H-imidazol-2-yl)benzamide] results in increased expression of ZHX2 mRNA (PMID 27188386)
- [NOG protein co-treated with trichostatin A co-treated with dorsomorphin co-treated with 4-(5-benzo(1,3)dioxol-5-yl-4-pyridin-2-yl-1H-imidazol-2-yl)benzamide] results in increased expression of ZIC1 mRNA (PMID 27188386)
- [NOG protein co-treated with trichostatin A co-treated with dorsomorphin co-treated with 4-(5-benzo(1,3)dioxol-5-yl-4-pyridin-2-yl-1H-imidazol-2-yl)benzamide] results in increased expression of ZIC3 mRNA (PMID 27188386)
- [NOG protein co-treated with trichostatin A co-treated with dorsomorphin co-treated with 4-(5-benzo(1,3)dioxol-5-yl-4-pyridin-2-yl-1H-imidazol-2-yl)benzamide] results in increased expression of ZMAT3 mRNA (PMID 27188386)
- [NOG protein co-treated with trichostatin A co-treated with dorsomorphin co-treated with 4-(5-benzo(1,3)dioxol-5-yl-4-pyridin-2-yl-1H-imidazol-2-yl)benzamide] results in increased expression of ZNF124 mRNA (PMID 27188386)
- [NOG protein co-treated with trichostatin A co-treated with dorsomorphin co-treated with 4-(5-benzo(1,3)dioxol-5-yl-4-pyridin-2-yl-1H-imidazol-2-yl)benzamide] results in increased expression of ZNF165 mRNA (PMID 27188386)
- [NOG protein co-treated with trichostatin A co-treated with dorsomorphin co-treated with 4-(5-benzo(1,3)dioxol-5-yl-4-pyridin-2-yl-1H-imidazol-2-yl)benzamide] results in increased expression of ZNF600 mRNA (PMID 27188386)
- [NOG protein co-treated with trichostatin A co-treated with dorsomorphin co-treated with 4-(5-benzo(1,3)dioxol-5-yl-4-pyridin-2-yl-1H-imidazol-2-yl)benzamide] results in increased expression of ZNF703 mRNA (PMID 27188386)
- [NOG protein co-treated with trichostatin A co-treated with dorsomorphin co-treated with 4-(5-benzo(1,3)dioxol-5-yl-4-pyridin-2-yl-1H-imidazol-2-yl)benzamide] results in increased expression of ZNF750 mRNA (PMID 27188386)
- [NOG protein co-treated with trichostatin A co-treated with dorsomorphin co-treated with 4-(5-benzo(1,3)dioxol-5-yl-4-pyridin-2-yl-1H-imidazol-2-yl)benzamide] results in increased expression of ZNG1A mRNA (PMID 27188386)
- [NOG protein co-treated with trichostatin A co-treated with dorsomorphin co-treated with 4-(5-benzo(1,3)dioxol-5-yl-4-pyridin-2-yl-1H-imidazol-2-yl)benzamide] results in increased expression of ZYG11A mRNA (PMID 27188386)
- trichostatin A inhibits the reaction [Nickel affects the expression of NOMO1 mRNA] (PMID 14575637)
- [Decitabine co-treated with trichostatin A] results in decreased expression of NOTCH1 mRNA (PMID 17185465)
- trichostatin A inhibits the reaction [Arsenic results in increased expression of NOTCH1 protein] (PMID 39617304)
- trichostatin A inhibits the reaction [Folic Acid results in increased expression of NOTCH1 protein] (PMID 39617304)
- trichostatin A inhibits the reaction [Nickel affects the expression of NPR1 mRNA] (PMID 14575637)
- [Fenretinide co-treated with trichostatin A] results in decreased expression of NQO1 mRNA (PMID 21319187)
- trichostatin A inhibits the reaction [Benzo(a)pyrene results in increased expression of NQO1 mRNA] (PMID 30439556)
- Rifampin inhibits the reaction [trichostatin A results in increased acetylation of NR1I2 protein] (PMID 26883953)
- trichostatin A affects the reaction [Rifampin affects the localization of NR1I2 protein] (PMID 26883953)
- trichostatin A promotes the reaction [[PIAS1 protein co-treated with SUMO3 protein] results in increased sumoylation of NR1I2 protein] (PMID 26883953)
- [Fenretinide co-treated with trichostatin A] affects the localization of NR4A1 protein (PMID 21319187)
- Fenretinide promotes the reaction [trichostatin A results in increased expression of NR4A1 mRNA] (PMID 21319187)
- Fenretinide promotes the reaction [trichostatin A results in increased expression of NR4A1 protein] (PMID 21319187)
- RARB protein promotes the reaction [Fenretinide promotes the reaction [trichostatin A results in increased expression of NR4A1 protein]] (PMID 21319187)
- RARB protein promotes the reaction [trichostatin A results in increased expression of NR4A1 protein] (PMID 21319187)
- trichostatin A promotes the reaction [Fenretinide results in increased expression of NR4A1 mRNA] (PMID 21319187)
- trichostatin A inhibits the reaction [Nicotine results in decreased expression of NR5A1 mRNA] (PMID 24709674)
- [Bortezomib co-treated with trichostatin A] results in increased cleavage of and results in increased activity of PARP1 protein (PMID 16904634)
- trichostatin A inhibits the reaction [Benzene results in decreased expression of PARP1 mRNA] (PMID 20230882)
- trichostatin A inhibits the reaction [Benzene results in increased methylation of PARP1 promoter] (PMID 20230882)
- [Decitabine co-treated with trichostatin A] results in increased expression of PCDH19 mRNA (PMID 17891453)
- trichostatin A promotes the reaction [SP1 protein binds to PDK4 promoter] (PMID 16757381)
- [Decitabine co-treated with trichostatin A] results in increased expression of PELI1 mRNA (PMID 20678512)
- [Decitabine co-treated with trichostatin A] affects the expression of PGR mRNA (PMID 18264725)
- [Decitabine co-treated with trichostatin A] results in increased expression of PGR mRNA (PMID 17533736)
- [trichostatin A co-treated with Decitabine] results in increased expression of PGR mRNA alternative form (PMID 16024066)
- [trichostatin A co-treated with Decitabine] results in increased expression of PGR protein alternative form (PMID 16024066)
- [trichostatin A co-treated with Estradiol] results in decreased expression of PGR mRNA (PMID 22476901)
- [trichostatin A co-treated with Raloxifene Hydrochloride] results in decreased expression of PGR mRNA (PMID 22476901)
- trichostatin A inhibits the reaction [[Raloxifene Hydrochloride co-treated with Estradiol] results in increased expression of PGR mRNA] (PMID 22476901)
- [Decitabine co-treated with trichostatin A] results in increased expression of PIM1 mRNA (PMID 20678512)
- trichostatin A inhibits the reaction [Nickel affects the expression of POLK mRNA] (PMID 14575637)
- trichostatin A promotes the reaction [Decitabine affects the expression of POU5F1 mRNA] (PMID 18440631)
- [trichostatin A co-treated with Decitabine] results in decreased expression of PPIA protein (PMID 19294695)
- [[Decitabine co-treated with trichostatin A] affects the methylation of PPP1R14C promoter] which affects the expression of PPP1R14C mRNA (PMID 18803327, 18803327)
- [[Decitabine co-treated with trichostatin A] affects the methylation of PPP1R3C promoter] which affects the expression of PPP1R3C mRNA (PMID 18803327, 18803327)
- [trichostatin A co-treated with Arsenic] results in increased expression of PRF1 protein (PMID 32735129)
- trichostatin A inhibits the reaction [Nickel affects the expression of PRKCZ mRNA] (PMID 14575637)
- trichostatin A inhibits the reaction [Nickel affects the expression of PRPF39 mRNA] (PMID 14575637)
- trichostatin A inhibits the reaction [Nickel affects the expression of PRSS2 mRNA] (PMID 14575637)
- [trichostatin A co-treated with Decitabine] results in decreased expression of PSMB4 protein (PMID 19294695)
- [Doxorubicin co-treated with trichostatin A] results in increased expression of PTEN mRNA (PMID 17330857)
- PTEN protein affects the susceptibility to [Doxorubicin co-treated with trichostatin A] (PMID 17330857)
- [Tretinoin co-treated with Lipopolysaccharides co-treated with trichostatin A] results in decreased expression of PTGS2 protein (PMID 16959971)
- trichostatin A inhibits the reaction [Lipopolysaccharides results in increased expression of PTGS2 mRNA] (PMID 21911040)
- trichostatin A inhibits the reaction [Lipopolysaccharides results in increased expression of PTGS2 protein] (PMID 21911040)
- trichostatin A inhibits the reaction [[Lipopolysaccharides results in increased expression of PTGS2 protein] which results in increased chemical synthesis of Dinoprostone] (PMID 21911040)
- trichostatin A promotes the reaction [Vehicle Emissions results in increased expression of PTGS2 mRNA] (PMID 17395887)
- trichostatin A inhibits the reaction [Nickel affects the expression of PTH mRNA] (PMID 14575637)
- trichostatin A inhibits the reaction [Nickel affects the expression of PTPN22 mRNA] (PMID 14575637)
- trichostatin A inhibits the reaction [Nickel affects the expression of PVT1 mRNA] (PMID 14575637)
- [trichostatin A affects the methylation of PYCARD promoter] which affects the expression of PYCARD mRNA (PMID 17471463, 17471463)
- trichostatin A promotes the reaction [[Decitabine affects the methylation of PYCARD promoter] which affects the expression of PYCARD mRNA] (PMID 17471463, 17471463)
- [Decitabine co-treated with trichostatin A] results in increased expression of RARB mRNA (PMID 15959780)
- Fenretinide promotes the reaction [trichostatin A results in increased expression of RARB mRNA] (PMID 21319187)
- [Tretinoin co-treated with trichostatin A] results in increased expression of RARB mRNA (PMID 15959780)
- [Tretinoin co-treated with trichostatin A] results in increased expression of RARB protein (PMID 15959780)
- [trichostatin A co-treated with Tretinoin] results in increased expression of RARB protein (PMID 12839938)
- trichostatin A promotes the reaction [Fenretinide results in increased expression of RARB mRNA] (PMID 21319187)
- trichostatin A promotes the reaction [Tretinoin results in increased expression of RARB protein] (PMID 15959780)
- [[Decitabine co-treated with trichostatin A] affects the methylation of RARRES1 promoter] which affects the expression of RARRES1 mRNA (PMID 18803327, 18803327)
- [Decitabine co-treated with trichostatin A] affects the expression of RASSF1 protein (PMID 17019711)
- [[Decitabine co-treated with trichostatin A] affects the methylation of RASSF1 promoter] which affects the expression of RASSF1 mRNA (PMID 18819746, 18819746)
- trichostatin A results in decreased phosphorylation of and results in increased expression of RB1 protein (PMID 15179185)
- [Bortezomib co-treated with trichostatin A] results in decreased expression of and results in decreased activity of RELA protein (PMID 16904634)
- [Bortezomib co-treated with trichostatin A] results in decreased expression of RELA protein (PMID 16904634)
- [Plant Extracts co-treated with trichostatin A] affects the localization of RELA protein (PMID 18709356)
- trichostatin A inhibits the reaction [1-Methyl-4-phenylpyridinium results in decreased activity of RELA protein] (PMID 25232110)
- trichostatin A results in increased acetylation of and results in increased activity of RELA protein (PMID 15964798)
- TFAP2C protein promotes the reaction [[Decitabine co-treated with trichostatin A] results in increased expression of RERG mRNA] (PMID 19458056)
- [trichostatin A co-treated with TFAP2C protein] results in increased expression of RERG mRNA (PMID 19458056)
- Azacitidine promotes the reaction [trichostatin A results in increased expression of RHOB mRNA] (PMID 18047684)
- [trichostatin A co-treated with Azacitidine] results in increased expression of RHOB protein (PMID 18047684)
- trichostatin A inhibits the reaction [Nickel affects the expression of RPTN mRNA] (PMID 14575637)
- trichostatin A inhibits the reaction [Nickel affects the expression of RRH mRNA] (PMID 14575637)
- [Decitabine co-treated with trichostatin A] results in increased expression of S100A3 mRNA (PMID 17891453)
- [Decitabine co-treated with trichostatin A] affects the expression of S1PR1 mRNA (PMID 17189669)
- [Decitabine co-treated with trichostatin A] affects the expression of S1PR2 mRNA (PMID 17189669)
- butylbenzyl phthalate promotes the reaction [trichostatin A results in increased expression of S1PR3 mRNA] (PMID 27129165)
- [Decitabine co-treated with trichostatin A] affects the expression of S1PR3 mRNA (PMID 17189669)
- trichostatin A promotes the reaction [butylbenzyl phthalate results in increased expression of S1PR3 mRNA] (PMID 27129165)
- trichostatin A inhibits the reaction [Nickel affects the expression of SCN1A mRNA] (PMID 14575637)
- trichostatin A inhibits the reaction [Nickel affects the expression of SEC24B mRNA] (PMID 14575637)
- trichostatin A inhibits the reaction [Nickel affects the expression of SELP mRNA] (PMID 14575637)
- trichostatin A inhibits the reaction [Nickel affects the expression of SEPTIN5 mRNA] (PMID 14575637)
- [Decitabine co-treated with trichostatin A] results in decreased methylation of SERPINB5 promoter (PMID 18291368)
- [trichostatin A co-treated with Decitabine] results in increased expression of SET protein (PMID 19294695)
- trichostatin A inhibits the reaction [Nickel affects the expression of SFPQ mRNA] (PMID 14575637)
- [Decitabine co-treated with trichostatin A] results in increased expression of SFRP1 mRNA (PMID 17923031)
- [Decitabine co-treated with trichostatin A] results in increased expression of SFRP2 mRNA (PMID 17923031)
- [trichostatin A affects the methylation of SFRP2 protein] which affects the expression of SFRP2 mRNA (PMID 18404682, 18404682)
- [trichostatin A affects the methylation of SFRP2 protein] which affects the expression of SFRP2 protein (PMID 18404682)
- [Decitabine co-treated with trichostatin A] results in increased expression of SFRP4 mRNA (PMID 17923031)
- [Decitabine co-treated with trichostatin A] results in increased expression of SFRP5 mRNA (PMID 17923031)
- trichostatin A inhibits the reaction [Arsenic results in decreased expression of SIRT3 protein] (PMID 39617304)
- [Decitabine co-treated with trichostatin A] results in increased expression of SLC16A1 mRNA (PMID 20678512)
- [[Decitabine co-treated with trichostatin A] promotes the reaction [SP1 protein binds to SLC25A1 promoter]] which results in increased expression of SLC25A1 mRNA (PMID 18706393, 18706393)
- [Decitabine co-treated with trichostatin A] results in increased expression of SLC25A1 mRNA (PMID 18706393)
- [Decitabine co-treated with trichostatin A] results in increased expression of SLC25A1 protein (PMID 18706393)
- trichostatin A promotes the reaction [SP1 protein binds to SLC25A1 promoter] (PMID 18706393)
- trichostatin A inhibits the reaction [Nickel affects the expression of SLC2A5 mRNA] (PMID 14575637)
- trichostatin A inhibits the reaction [Nickel affects the expression of SLC35A4 mRNA] (PMID 14575637)
- trichostatin A inhibits the reaction [Nickel affects the expression of SLC38A2 mRNA] (PMID 14575637)
- N,N,N',N'-tetrakis(2-pyridylmethyl)ethylenediamine inhibits the reaction [SLC39A6 mutant form results in decreased susceptibility to trichostatin A] (PMID 19887557)
- SLC39A6 mutant form results in decreased susceptibility to trichostatin A (PMID 19887557)
- Zinc inhibits the reaction [N,N,N',N'-tetrakis(2-pyridylmethyl)ethylenediamine inhibits the reaction [SLC39A6 mutant form results in decreased susceptibility to trichostatin A]] (PMID 19887557)
- trichostatin A inhibits the reaction [Arsenic results in increased expression of SMAD2 protein] (PMID 39617304)
- trichostatin A promotes the reaction [Arsenic results in increased expression of SMAD3 protein] (PMID 39617304)
- [Decitabine co-treated with trichostatin A] results in increased expression of SNCA mRNA (PMID 17891453)
- trichostatin A inhibits the reaction [Nickel affects the expression of SNCG mRNA] (PMID 14575637)
- [trichostatin A co-treated with Decitabine] results in increased expression of SOD2 protein (PMID 19294695)
- trichostatin A inhibits the reaction [Lipopolysaccharides results in increased expression of SP1 mRNA] (PMID 21911040)
- trichostatin A inhibits the reaction [Nickel affects the expression of SPINT2 mRNA] (PMID 14575637)
- trichostatin A inhibits the reaction [Nickel affects the expression of SPMAP2 mRNA] (PMID 14575637)
- [Decitabine co-treated with trichostatin A] affects the expression of SSTR5 mRNA (PMID 18575731)
- trichostatin A inhibits the reaction [Nicotine results in decreased expression of STAR mRNA] (PMID 24709674)
